Organism: Homo sapiens

Regulation collected from pathway and interaction resources:
AR (Androgen receptor) regulates transcription of [this gene product] [HTRIdb; PMID 20610535]

Intercellular roles and location: extracellular, intracellular, ligand, secreted

Target: CGB2
Identifier: Q6NT52
Protein name: Choriogonadotropin subunit beta variant 2